DLD3 (SGD:S000000797)
GO-CAM causal activity model. Organism: Saccharomyces cerevisiae S288C.

Annotated activities:
- DLD3 has (R)-2-hydroxyglutarate-pyruvate transhydrogenase activity [mutant phenotype: PMID 26774271]
- DLD3 has D-lactate dehydrogenase (cytochrome) activity [direct assay: PMID 10509019]
- DLD3 has FAD binding [direct assay: PMID 26774271]
- DLD3 acts in filamentous growth [mutant phenotype: PMID 16999827]
- DLD3 acts in lactate biosynthetic process [mutant phenotype: PMID 26774271]
Other statements:
- (R)-2-hydroxyglutarate-pyruvate transhydrogenase activity
- DLD3 (located in cytoplasm) [direct assay: PMID 10509019]